AN 204
Homo sapiens, Comparative Toxicogenomics Database, MeSH C098751

AN 204 results in increased expression of mRNA:
- ABCB1 (PMID 16047355)
